iCN718: DALA transport
Organism: Acinetobacter baumannii AYE
1 reaction.

- D-Alanine [extracellular space] + H+ [extracellular space] => D-Alanine [cytosol] + H+ [cytosol]. D-alanine transport via proton symport, no gene assigned.